Text mining of the figure suggests these Homo sapiens genes: NECTIN1, NR1I2, ATP6AP2, COL1A1, COL1A2, ZNF346, SERPINB6, GCGR, GLRA2, MYC

Caption: Molecular components and mechanisms involved in herbivore induced resistance (HIR). Herbivore-associated molecular patterns (HAMP), initiates the herbivore-induced resistance signaling pathway. Since insect-derived effector molecules can suppress host defense, plants may have evolved resistance (R) genes like PRR and NB-LRRs against herbivore effectors. Herbivory-derived elicitors result in rapid release of jasmonate (JA) which is released in the form of jasmonoyl-isoleucine (JA-Ile), recognized by a co-receptor complex comprised of the F-box protein CORONATINE INSENSITIVE 1 (COI1) and JASMONATE ZIM-domain (JAZ) proteins. These binding results play important roles in proteasome-mediated degradation of the JAZ proteins. This binding leads to proteasome-mediated degradation of the JAZ proteins. In un-induced cells, it suppresses positive regulators of JA-mediated defense responses, such as the transcription factors MYCs (MYC2, MYC3, and MYC4). A local tissue injury results in membrane depolarization by ion fluxes, which mediates rapid biosynthesis of JA that further leads to the expression of many JA-responsive genes. In the case of systemic resistance, abscisic acid (ABA) acts as a regulator. Accumulation of ABA triggers herbivore-induced resistance by activating the expression of defense responses.
Paper: Efficiency of microbial bio-agents as elicitors in plant defense mechanism under biotic stress: A review. Andleeb Zehra, et al. Curr Res Microb Sci. 2021 Dec;2:100054. PMC8610294, F3
Pathway figure: Efficiency of microbial bio-agents as elicitors in plant defense mechanism under biotic stress: A review
